Ponce-de-Léon2013 - Genome scale metabolic model for Blattabacterium cuenoti (iMP240) (BioModels MODEL1311070000): Nucleotide Salvage Pathway
Organism: Blattabacterium cuenoti
41 reactions and 15 genes.

1. adenosine kinase, EC 2.7.1.20
   Adenosine_C10H13N5O4 + ATP_C10H12N5O13P3 <-> ADP_C10H12N5O10P2 + AMP_C10H12N5O7P + H+_H  (cytosol)
   Genes: BLBBGE_215

2. adenylate kinase, EC 2.7.4.3
   AMP_C10H12N5O7P + ATP_C10H12N5O13P3 <-> 2 ADP_C10H12N5O10P2  (cytosol)
   Genes: BLBBGE_215

3. adentylate kinase (GTP), EC 2.7.4.3
   AMP_C10H12N5O7P + GTP_C10H12N5O14P3 <-> ADP_C10H12N5O10P2 + GDP_C10H12N5O11P2  (cytosol)
   Genes: BLBBGE_215

4. adentylate kinase (ITP), EC 2.7.4.3
   AMP_C10H12N5O7P + ITP_C10H11N4O14P3 <-> ADP_C10H12N5O10P2 + IDP_C10H11N4O11P2  (cytosol)
   Genes: BLBBGE_215

5. cytidylate kinase (CMP), EC 2.7.4.14
   ATP_C10H12N5O13P3 + CMP_C9H12N3O8P <-> ADP_C10H12N5O10P2 + CDP_C9H12N3O11P2  (cytosol)
   Genes: BLBBGE_058

6. cytidylate kinase (dCMP), EC 2.7.4.14
   ATP_C10H12N5O13P3 + dCMP_C9H12N3O7P <-> ADP_C10H12N5O10P2 + dCDP_C9H12N3O10P2  (cytosol)
   Genes: BLBBGE_058

7. deoxyadenylate kinase, EC 2.7.4.11
   ATP_C10H12N5O13P3 + dAMP_C10H12N5O6P <-> ADP_C10H12N5O10P2 + dADP_C10H12N5O9P2  (cytosol)
   Genes: BLBBGE_215

8. deoxyguanylate kinase (dGMP:ATP), EC 2.7.4.8
   ATP_C10H12N5O13P3 + dGMP_C10H12N5O7P <-> ADP_C10H12N5O10P2 + dGDP_C10H12N5O10P2  (cytosol)
   Genes: BLBBGE_298

9. dTMP kinase, EC 2.7.4.9
   ATP_C10H12N5O13P3 + dTMP_C10H13N2O8P <-> ADP_C10H12N5O10P2 + dTDP_C10H13N2O11P2  (cytosol)
   Genes: BLBBGE_597

10. guanylate kinase (GMP:ATP), EC 2.7.4.8
   ATP_C10H12N5O13P3 + GMP_C10H12N5O8P <-> ADP_C10H12N5O10P2 + GDP_C10H12N5O11P2  (cytosol)
   Genes: BLBBGE_298

11. nucleoside-diphosphate kinase (ATP:GDP), EC 2.7.4.6
   ATP_C10H12N5O13P3 + GDP_C10H12N5O11P2 <-> ADP_C10H12N5O10P2 + GTP_C10H12N5O14P3  (cytosol)
   Genes: BLBBGE_453

12. nucleoside-diphosphate kinase (ATP:UDP), EC 2.7.4.6
   ATP_C10H12N5O13P3 + UDP_C9H11N2O12P2 <-> ADP_C10H12N5O10P2 + UTP_C9H11N2O15P3  (cytosol)
   Genes: BLBBGE_453

13. nucleoside-diphosphate kinase (ATP:CDP), EC 2.7.4.6
   ATP_C10H12N5O13P3 + CDP_C9H12N3O11P2 <-> ADP_C10H12N5O10P2 + CTP_C9H12N3O14P3  (cytosol)
   Genes: BLBBGE_453

14. nucleoside-diphosphate kinase (ATP:dTDP), EC 2.7.4.6
   ATP_C10H12N5O13P3 + dTDP_C10H13N2O11P2 <-> ADP_C10H12N5O10P2 + dTTP_C10H13N2O14P3  (cytosol)
   Genes: BLBBGE_453

15. nucleoside-diphosphate kinase (ATP:dGDP), EC 2.7.4.6
   ATP_C10H12N5O13P3 + dGDP_C10H12N5O10P2 <-> ADP_C10H12N5O10P2 + dGTP_C10H12N5O13P3  (cytosol)
   Genes: BLBBGE_453

16. nucleoside-diphosphate kinase (ATP:dUDP), EC 2.7.4.6
   ATP_C10H12N5O13P3 + dUDP_C9H11N2O11P2 <-> ADP_C10H12N5O10P2 + dUTP_C9H11N2O14P3  (cytosol)
   Genes: BLBBGE_453

17. nucleoside-diphosphate kinase (ATP:dCDP), EC 2.7.4.6
   ATP_C10H12N5O13P3 + dCDP_C9H12N3O10P2 <-> ADP_C10H12N5O10P2 + dCTP_C9H12N3O13P3  (cytosol)
   Genes: BLBBGE_453

18. nucleoside-diphosphate kinase (ATP:dADP), EC 2.7.4.6
   ATP_C10H12N5O13P3 + dADP_C10H12N5O9P2 <-> ADP_C10H12N5O10P2 + dATP_C10H12N5O12P3  (cytosol)
   Genes: BLBBGE_453

19. nucleoside-diphosphate kinase (ATP:IDP), EC 2.7.4.6
   ATP_C10H12N5O13P3 + IDP_C10H11N4O11P2 <-> ADP_C10H12N5O10P2 + ITP_C10H11N4O14P3  (cytosol)
   Genes: BLBBGE_453

20. ribonucleoside-diphosphate reductase (ADP), EC 1.17.4.1
   ADP_C10H12N5O10P2 + Reduced thioredoxin_XH2 -> dADP_C10H12N5O9P2 + H2O_H2O + Oxidized thioredoxin_X  (cytosol)
   Genes: BLBBGE_310 and BLBBGE_p004

21. cytidine deaminase, EC 3.5.4.5
   Cytidine_C9H13N3O5 + H+_H + H2O_H2O -> Ammonium_H4N + Uridine_C9H12N2O6  (cytosol)
   Genes: BLBBGE_495

22. dCMP deaminase, EC 3.5.4.12
   dCMP_C9H12N3O7P + H+_H + H2O_H2O <-> dUMP_C9H11N2O8P + Ammonium_H4N  (cytosol)
   Genes: BLBBGE_505

23. thymidylate synthase, EC 2.1.1.45
   dUMP_C9H11N2O8P + 5,10-Methylenetetrahydrofolate_C20H21N7O6 -> 7,8-Dihydrofolate_C19H19N7O6 + dTMP_C10H13N2O8P  (cytosol)
   Genes: BLBBGE_498

24. uridylate kinase (dUMP), EC 2.7.4.13, 2.7.4.4, 2.7.4.9
   ATP_C10H12N5O13P3 + dUMP_C9H11N2O8P <-> ADP_C10H12N5O10P2 + dUDP_C9H11N2O11P2  (cytosol)
   Genes: BLBBGE_120

25. UMP kinase, EC 2.7.4.22
   ATP_C10H12N5O13P3 + UMP_C9H11N2O9P <-> ADP_C10H12N5O10P2 + UDP_C9H11N2O12P2  (cytosol)
   Genes: BLBBGE_120

26. ribonucleoside-diphosphate reductase (UDP), EC 1.17.4.1
   Reduced thioredoxin_XH2 + UDP_C9H11N2O12P2 -> dUDP_C9H11N2O11P2 + H2O_H2O + Oxidized thioredoxin_X  (cytosol)
   Genes: BLBBGE_310 and BLBBGE_p004

27. dCTP deaminase, EC 3.5.4.13
   dCTP_C9H12N3O13P3 + H+_H + H2O_H2O -> dUTP_C9H11N2O14P3 + Ammonium_H4N  (cytosol)
   Genes: BLBBGE_p001

28. dUTP diphosphatase, EC 3.6.1.23
   dUTP_C9H11N2O14P3 + H2O_H2O -> dUMP_C9H11N2O8P + H+_H + Diphosphate_HO7P2  (cytosol)
   Genes: BLBBGE_606 or BLBBGE_p001 or BLBBGE_405

29. 5'apos-nucleotidase (CMP), EC 3.1.3.5
   CMP_C9H12N3O8P + H2O_H2O -> Cytidine_C9H13N3O5 + Phosphate_HO4P  (cytosol)

30. cytidine kinase (GTP), EC 2.7.1.48
   Cytidine_C9H13N3O5 + GTP_C10H12N5O14P3 -> CMP_C9H12N3O8P + GDP_C10H12N5O11P2 + H+_H  (cytosol)
   Genes: BLBBGE_535

31. ribonucleoside-diphosphate reductase (GDP), EC 1.17.4.1
   GDP_C10H12N5O11P2 + Reduced thioredoxin_XH2 -> dGDP_C10H12N5O10P2 + H2O_H2O + Oxidized thioredoxin_X  (cytosol)
   Genes: BLBBGE_310 and BLBBGE_p004

32. Nucleoside triphosphate pyrophosphorylase (dgtp), EC 3.6.1.19
   dGTP_C10H12N5O13P3 + H2O_H2O -> dGMP_C10H12N5O7P + H+_H + Diphosphate_HO7P2  (cytosol)
   Genes: BLBBGE_405

33. Nucleoside triphosphate pyrophosphorylase (gtp), EC 3.6.1.19
   GTP_C10H12N5O14P3 + H2O_H2O -> GMP_C10H12N5O8P + H+_H + Diphosphate_HO7P2  (cytosol)
   Genes: BLBBGE_405

34. Nucleoside triphosphate pyrophosphorylase (dctp), EC 3.6.1.19
   dCTP_C9H12N3O13P3 + H2O_H2O -> dCMP_C9H12N3O7P + H+_H + Diphosphate_HO7P2  (cytosol)
   Genes: BLBBGE_405

35. Nucleoside triphosphate pyrophosphorylase (ctp), EC 3.6.1.19
   CTP_C9H12N3O14P3 + H2O_H2O -> CMP_C9H12N3O8P + H+_H + Diphosphate_HO7P2  (cytosol)
   Genes: BLBBGE_405

36. Nucleoside triphosphate pyrophosphorylase (datp), EC 3.6.1.19
   dATP_C10H12N5O12P3 + H2O_H2O -> dAMP_C10H12N5O6P + H+_H + Diphosphate_HO7P2  (cytosol)
   Genes: BLBBGE_405

37. Nucleoside triphosphate pyrophosphorylase (atp), EC 3.5.4.19
   ATP_C10H12N5O13P3 + H2O_H2O -> AMP_C10H12N5O7P + H+_H + Diphosphate_HO7P2  (cytosol)
   Genes: BLBBGE_405

38. Nucleoside triphosphate pyrophosphorylase (dttp), EC 3.6.1.19
   dTTP_C10H13N2O14P3 + H2O_H2O -> dTMP_C10H13N2O8P + H+_H + Diphosphate_HO7P2  (cytosol)
   Genes: BLBBGE_405

39. Nucleoside triphosphate pyrophosphorylase (utp), EC 3.6.1.19
   UTP_C9H11N2O15P3 + H2O_H2O -> H+_H + Diphosphate_HO7P2 + UMP_C9H11N2O9P  (cytosol)
   Genes: BLBBGE_405

40. uridine kinase (GTP:Uridine), EC 2.7.1.48
   GTP_C10H12N5O14P3 + Uridine_C9H12N2O6 -> GDP_C10H12N5O11P2 + H+_H + UMP_C9H11N2O9P  (cytosol)
   Genes: BLBBGE_535

41. ribonucleoside-diphosphate reductase (CDP), EC 1.17.4.1
   CDP_C9H12N3O11P2 + Reduced thioredoxin_XH2 -> dCDP_C9H12N3O10P2 + H2O_H2O + Oxidized thioredoxin_X  (cytosol)
   Genes: BLBBGE_310 and BLBBGE_p004